EC 1.4.9.2: aralkylamine dehydrogenase (azurin)

Reaction catalysed:
- an aralkylamine + 2 oxidized [azurin] + H2O = an aromatic aldehyde + 2 reduced [azurin] + NH4(+) + 2 H(+)
Other names: aromatic amine dehydrogenase; arylamine dehydrogenase
Comments:
- Phenazine methosulfate can act as acceptor.
- Acts on aromatic amines and, more slowly, on some long-chain aliphatic amines, but not on methylamine or ethylamine.
- Formerly EC 1.4.99.4.
Class: Oxidoreductases (EC 1.-.-.-) > Acting on the CH-NH2 group of donors (EC 1.4.-.-) > With a copper protein as acceptor (EC 1.4.9.-)
Rhea reactions: an aralkylamine + 2 oxidized [azurin] + H2O = an aromatic aldehyde + 2 reduced [azurin] + NH4(+) + 2 H(+) (RHEA:47796)
Cofactors recorded on its proteins: tryptophan tryptophylquinone residue (1)

Swiss-Prot proteins (2 in 1 organisms):
- Alcaligenes faecalis: aauA (P84887), aauB (P84888)
